Release, Cytokine leads to Increase, Inflammation
Key event relationship 108, AOP-Wiki
Upstream event: Release, Cytokine
Downstream event: Increase, Inflammation

Part of:
- Cholestatic Liver Injury induced by Inhibition of the Bile Salt Export Pump (ABCB11) (AOP 27)